Cell cycle regulation pathway and the genes whose expressions were altered by 11-KT
Androgen induced cellular proliferation, neurogenesis, and generation of GnRH3 neurons in the brain of mature female Mozambique tilapia. Yasuto Narita, et al. Sci Rep. 2018;8:16855. PMC6237963, F6

Cell cycle regulation pathway and the genes whose expressions were altered by 11-KT. The figure was slightly modified from ‘Cell cycle’ pathway (map04110, KEGG). Genes whose expressions were increased (red, fold change >1. 2) or decreased (blue, fold change < -1. 2) by 11-KT treatment were marked in the figure. Ubc coding polyubiquitin-C precursor regulates each phase of the cell cycle through the degradation of cyclins.

Possible Homo sapiens genes, matched automatically to the figure's text: E2F4, SMC3, STAG2, STAG1, RAD21, SMAD2, SMAD3, MDM2, SMAD4, RBL2, SKP2, APC, CDC20, BUB3, PCNA, BUB1, CDC25A, CDC25C, CDC25B, CCNE2, CCND2, CDK6, CDK4, CCNA1, CCNB3, CCNB2, CCNB1, CDK7, UBC, CDK1, PLK1, CDH1, CDC6, CDC45, E2F1, ORC3, MYT1, CDC7, DBF4
Possible Mus musculus genes, matched automatically to the figure's text: E2f4, Smc3, Stag2, Stag1, Rad21, Smad2, Smad3, Mdm2, Smad4, Esp1, Myc, Rbl2, Skp2, Apc, Cdc20, Bub3, Pcna, Bub1, Cdc25a, Cdc25c, Cdc25b, Ccne2, Cdk2, Ccnd2, Cdk6, Cdk4, Ccna1, Ccnb3, Ccnb2, Ccnb1, Cdk7, Ubc, Cdk1, Plk1, Cdh1, Cdc6, Cdc45, E2f1, Orc3, Myt1, Cdc7, Dbf4, Apk
